Pathway: L-methionine biosynthesis via salvage pathway
Organism: Bacillus thuringiensis subsp. konkukian (strain 97-27)

Class: Amino-acid biosynthesis

Sub-pathway: S-methyl-5-thio-alpha-D-ribose 1-phosphate from S-methyl-5'-thioadenosine (hydrolase route)
Step 1 of 2: 5'-methylthioadenosine/S-adenosylhomocysteine nucleosidase, gene mtnN (BT9727_4107), UniProt Q6HDF1, EC 3.2.2.9
  S-adenosyl-L-homocysteine + H2O = S-(5-deoxy-D-ribos-5-yl)-L-homocysteine + adenine [RHEA:17805]
  S-methyl-5'-thioadenosine + H2O = 5-(methylsulfanyl)-D-ribose + adenine [RHEA:13617]
  5'-deoxyadenosine + H2O => 5-deoxy-D-ribose + adenine [RHEA:29859]
  Evidence for the pathway: by sequence model
Step 2 of 2: Methylthioribose kinase, gene mtnK (BT9727_3775), UniProt Q6HED2, EC 2.7.1.100
  5-(methylsulfanyl)-D-ribose + ATP = 5-(methylsulfanyl)-alpha-D-ribose 1-phosphate + ADP + H(+) [RHEA:22312]
  Evidence for the pathway: by sequence model

Sub-pathway: L-methionine from S-methyl-5-thio-alpha-D-ribose 1-phosphate
Step 1 of 6: Methylthioribose-1-phosphate isomerase, gene mtnA (BT9727_3774), UniProt Q6HED3, EC 5.3.1.23
  5-(methylsulfanyl)-alpha-D-ribose 1-phosphate = 5-(methylsulfanyl)-D-ribulose 1-phosphate [RHEA:19989]
  Function: Catalyzes the interconversion of methylthioribose-1-phosphate (MTR-1-P) into methylthioribulose-1-phosphate (MTRu-1-P).
  Evidence for the pathway: by sequence model
Step 2 of 6: Methylthioribulose-1-phosphate dehydratase, gene mtnB (BT9727_3780), UniProt Q6HEC7, EC 4.2.1.109
  5-(methylsulfanyl)-D-ribulose 1-phosphate = 5-methylsulfanyl-2,3-dioxopentyl phosphate + H2O [RHEA:15549]
  Cofactors: Zn(2+)
  Function: Catalyzes the dehydration of methylthioribulose-1-phosphate (MTRu-1-P) into 2,3-diketo-5-methylthiopentyl-1-phosphate (DK-MTP-1-P).
  Evidence for the pathway: by sequence model
Step 3 of 6: 2,3-diketo-5-methylthiopentyl-1-phosphate enolase, gene mtnW (BT9727_3778), UniProt Q6HEC9, EC 5.3.2.5
  5-methylsulfanyl-2,3-dioxopentyl phosphate = 2-hydroxy-5-methylsulfanyl-3-oxopent-1-enyl phosphate [RHEA:18769]
  Cofactors: Mg(2+)
  Function: Catalyzes the enolization of 2,3-diketo-5-methylthiopentyl-1-phosphate (DK-MTP-1-P) into 2-hydroxy-3-keto-5-methylthiopentenyl-1-phosphate (HK-MTPenyl-1-P).
  Evidence for the pathway: by sequence model
Step 4 of 6: 2-hydroxy-3-keto-5-methylthiopentenyl-1-phosphate phosphatase, gene mtnX (BT9727_3779), UniProt Q6HEC8, EC 3.1.3.87
  2-hydroxy-5-methylsulfanyl-3-oxopent-1-enyl phosphate + H2O = 1,2-dihydroxy-5-(methylsulfanyl)pent-1-en-3-one + phosphate [RHEA:14481]
  Function: Dephosphorylates 2-hydroxy-3-keto-5-methylthiopentenyl-1-phosphate (HK-MTPenyl-1-P) yielding 1,2-dihydroxy-3-keto-5-methylthiopentene (DHK-MTPene).
  Evidence for the pathway: by sequence model
Step 5 of 6: Acireductone dioxygenase, gene mtnD (BT9727_3781), UniProt Q6HEC6, EC 1.13.11.54, 1.13.11.53
  1,2-dihydroxy-5-(methylsulfanyl)pent-1-en-3-one + O2 = 3-(methylsulfanyl)propanoate + CO + formate + 2 H(+) [RHEA:14161]
  1,2-dihydroxy-5-(methylsulfanyl)pent-1-en-3-one + O2 = 4-methylsulfanyl-2-oxobutanoate + formate + 2 H(+) [RHEA:24504]
  Cofactors: Fe(2+), Ni(2+)
  Function: Catalyzes 2 different reactions between oxygen and the acireductone 1,2-dihydroxy-3-keto-5-methylthiopentene (DHK-MTPene) depending upon the metal bound in the active site. Fe-containing acireductone dioxygenase (Fe-ARD) produces formate and 2-keto-4-methylthiobutyrate (KMTB), the alpha-ketoacid precursor of methionine in the methionine recycle pathway. Ni-containing acireductone dioxygenase (Ni-ARD) produces methylthiopropionate, carbon monoxide and formate, and does not lie on the methionine recycle pathway.
  Evidence for the pathway: by sequence model
